Perilla herb (JP19)
KEGG drug D06755

[Properties]
- Source: Perilla frutescens
- Component: Perillaldehyde, l-Limonene, alpha-Pinene, beta-Pinene, 3-Octanol, 1-Octen-3-ol, Linalool, Caryophyllene, alpha-Farnesene, l-Perillylalcohol, Shisonin, Apigenin, Luteolin, (Caffeic acid | Rosmarinic acid), (Luteolin glycoside | Apigenin glycoside | 8-p-Menthe-7-ol | Cyanide glycoside)

[Efficacy]
- Antibacterial

[Classification]
- Therapeutic category of drugs in Japan > 5  Crude drugs and Chinese medicine formulations > 51  Crude drugs > 510  Crude drugs > 5100  Crude drugs
- Risk category of Japanese OTC drugs > Third-class OTC drugs > Crude drugs > Perilla frutescens
- Risk category of Japanese OTC drugs > Third-class OTC drugs > Crude drugs > Perilla frutescens leaf
- Traditional Chinese Medicine in Japan > Crude drugs > Diaphoretic drugs > Diaphoretic drugs pungent in flavor and warm in property
- Crude drugs > Dicot plants: asterids > Lamiaceae (mint family)
- Drugs listed in the Japanese Pharmacopoeia > Crude drugs

[Comment]
- Lamiaceae (mint family) Perilla herb
- Major component: Perillyl aldehyde
- Therapeutic category: 5100
- Product: D06755<JP>

[Cross-references]
- PubChem: 47208406
